baysilon
Mus musculus, Comparative Toxicogenomics Database, MeSH C013830

Interactions in context:
- [baysilon results in increased abundance of Oxygen] which results in decreased expression of HIF1A mRNA (PMID 29156398)
- [baysilon results in increased abundance of Oxygen] which results in decreased expression of HIF1A protein (PMID 29156398)
- [baysilon results in increased abundance of Oxygen] which results in increased expression of VCAN mRNA (PMID 29156398)

Effects on cell and tissue processes:
- [baysilon results in increased abundance of Oxygen] which results in increased hair follicle morphogenesis, in Epithelial Cells, Mesoderm, Hair Follicle, Cells, Cultured (PMID 29156398)
